Target: hsa-miR-185
Organism: Homo sapiens
Identifier: MIMAT0000455

Regulation collected from pathway and interaction resources:
1. EGR1 (Early growth response protein 1) regulates transcription of hsa-miR-185 [TransmiR; PMID 20811575]
2. HDAC4 (Histone deacetylase 4) represses transcription of hsa-miR-185 [TransmiR; PMID 26747785]
3. HIF1A (Hypoxia-inducible factor 1-alpha) induces transcription of hsa-miR-185 [TransmiR; PMID 24198204]
4. RUNX3 (Runt-related transcription factor 3) induces transcription of hsa-miR-185 [TransmiR; PMID 24763054]
5. SREBF1 (Sterol regulatory element-binding protein 1) induces transcription of hsa-miR-185 [ExTRI, NTNU.Curated, TransmiR; PMID 24296663]